Cytochrome c oxidase subunit 5B, mitochondrial (gene COX5B, UniProt P10606, HMDBP03170, locus 2cen-q13); also called Cytochrome c oxidase polypeptide Vb

Organism: Homo sapiens
Type: enzyme
Location: Mitochondrion inner membrane
General function: Involved in cytochrome-c oxidase activity
Specific function: This protein is one of the nuclear-coded polypeptide chains of cytochrome c oxidase, the terminal oxidase in mitochondrial electron transport
Domains: COX5B (PF01215)

Associated metabolites
Oxygen; Water; Cholic acid (PMID 10592235)

Gene Ontology
Component: cell part; mitochondrial envelope; organelle envelope; envelope
Function: heme-copper terminal oxidase activity; cytochrome-c oxidase activity; catalytic activity; oxidoreductase activity

References
PMID 15489334, PMID 8313870, PMID 19608861, PMID 2840351, PMID 1646156, PMID 8806766